iAM_Pf480: Anaplerotic Reactions
Organism: Plasmodium falciparum 3D7
4 reactions and 6 genes.
The model file names no subsystems; reactions are grouped by the subsystem or pathway that their identifiers have in BiGG, VMH, KEGG or MetaCyc, so a group may be only a fragment of its pathway.

reaction | equation | compartment | EC | gene rule | PMID
Inorganic diphosphatase | H2O + Diphosphate => H+ + 2 Phosphate | cytosol | 3.6.1.1 | PPase or VP2 or VP1 | -
Inorganic triphosphatase | H2O + Inorganic triphosphate => H+ + Phosphate + Diphosphate | cytosol | 3.6.1.25 | PF3D7_1402000 | -
Phosphoenolpyruvate carboxylase | CO2 + H2O + Phosphoenolpyruvate => H+ + Oxaloacetate + Phosphate | cytosol | 4.1.1.31 | PEPC | -
Phosphoenolpyruvate carboxykinase | ATP + Oxaloacetate => ADP + CO2 + Phosphoenolpyruvate | cytosol | 4.1.1.49 | PEPCK | -